Mannosylglucosylglycerate Biosynthesis

ModelSEED biochemistry holds 6 reactions in this class.

Broader classes: Organic Solute Biosynthesis; Metabolic Regulator Biosynthesis

Pathways whose reactions all fall in this class (3):
- glucosylglycerate biosynthesis II (1 reactions)
- mannosylglucosylglycerate biosynthesis I (4 reactions)
- mannosylglucosylglycerate biosynthesis II (2 reactions)